TLR1: pathway-derived functional interactions
Reactome functional interaction network. Organism: Homo sapiens.

TLR1 acts on [activation] CHUK, IKBKB, IKBKG, SNAP23.
TLR1 is acted on by [activation, same complex, shared input] CD14.
TLR1 is functionally linked, without direction, to [same complex, shared input] BGN, BTK, DEFB103A, HMGB1, HSPD1, IRAK1, IRAK2, IRAK4, LY96, MYD88, SAA2, SFTPA1, TIRAP, TLR2, TRAF6.
TLR1 is functionally linked, without direction, to [same complex] VCAN.
TLR1 is inhibited by (-) [inhibition] IRAK3, SIGIRR, SOCS1.